MNXR189502: Production of Hexanoylcarnitine

Reaction: hexanoyl-CoA (MNXM1103616) + (R)-carnitine (MNXM1105737) = O-hexanoyl-(R)-carnitine (MNXM56437) + CoA (MNXM727276)
Mass and charge balanced.
Compounds:
- hexanoyl-CoA (MNXM1103616; chebi:62620), C27H42N7O17P3S, charge -4, SMILES CCCCCC(=O)SCCNC(=O)CCNC(=O)[C@H](O)C(C)(C)COP(=O)([O-])OP(=O)([O-])OC[C@H]1O[C@@H](N2C=NC3=C2N=CN=C3N)[C@H](O)[C@@H]1OP(=O)([O-])[O-]
- (R)-carnitine (MNXM1105737; chebi:16347), C7H15NO3, charge 0, SMILES C[N+](C)(C)C[C@H](O)CC(=O)[O-]
- O-hexanoyl-(R)-carnitine (MNXM56437; chebi:84834), C13H25NO4, charge 0, SMILES CCCCCC(=O)O[C@H](CC(=O)[O-])C[N+](C)(C)C
- CoA (MNXM727276; chebi:57287), C21H32N7O16P3S, charge -4, SMILES CC(C)(COP(=O)([O-])OP(=O)([O-])OC[C@H]1O[C@@H](N2C=NC3=C2N=CN=C3N)[C@H](O)[C@@H]1OP(=O)([O-])[O-])[C@@H](O)C(=O)NCCC(=O)NCCS
EC numbers: 2.3.1.137 (carnitine O-octanoyltransferase); 2.3.1.7 (carnitine O-acetyltransferase)

The same reaction in each source database:
- BiGG C60CPT1 (Production of Hexanoylcarnitine): Coenzyme A + Hexanoyl Carnitine = L-Carnitine + Hexanoyl-CoA (n-C6:0CoA)
- BiGG C6COAt (Esterification of Of Hexanoylcoa for Transport into Cytosol): Coenzyme A + Hexanoyl Carnitine = L-Carnitine + Hexanoyl-CoA (n-C6:0CoA)
- MetaCyc RXN-18369: hexanoyl-CoA + L-carnitine => O-hexanoyl-L-carnitine + coenzyme A
- Rhea 44972: hexanoyl-CoA + (R)-carnitine = O-hexanoyl-(R)-carnitine + CoA
- SABIO-RK 6692: L-Carnitine + Hexanoyl-CoA = Coenzyme A + O-Hexanoylcarnitine
- ModelSEED rxn44056: Carnitine + Hexanoyl-CoA = CoA + O-hexanoyl-L-carnitine
